Kinetic measurements of one enzymatic reaction
Homo sapiens: beta-glucosidase (EC 3.2.1.21), GBA3 (Q9H227). Source: Functional expression of human liver cytosolic b-glucosidase in Pichia pastoris (PMID 11784319).
  - forward direction; tissue liver; rate law Michaelis-Menten; recombinant; pH 6.5, 37 °C; kcat/Km(p-Nitrophenyl-beta-L-arabinopyranoside) 13 M^-1 s^-1, Km(p-Nitrophenyl-beta-L-arabinopyranoside) 0.0526 ± 0.0084 M, kcat 0.66 ± 0.09 s^-1
Homo sapiens: beta-glucosidase (EC 3.2.1.21), GBA3 (Q9H227). Source: Substrate (aglycone) specificity of human cytosolic beta-glucosidase (PMID 12667141).
  - forward direction
  values for mutant V168Y, pH 6.5, 37.0 °C: Km(p-Nitrophenyl-beta-L-arabinopyranoside) 0.00018 M, kcat(p-Nitrophenyl-beta-L-arabinopyranoside) 0.52 s^-1, kcat/Km(p-Nitrophenyl-beta-L-arabinopyranoside) 2960 M^-1 s^-1
Homo sapiens: beta-glucosidase (EC 3.2.1.21), GBA3 (Q9H227). Source: The crystal structure of human cytosolic beta-glucosidase unravels the substrate aglycone specificity of a family 1 glycoside hydrolase (PMID 17555766).
  - forward direction; recombinant; pH 6.5, 37 °C; specific enz. activity 3.833e-06 katal g^-1, Km(p-Nitrophenyl-beta-L-arabinopyranoside) 0.0051 ± 0.0007 M, kcat/Km(p-Nitrophenyl-beta-L-arabinopyranoside) 60 M^-1 s^-1, kcat 0.29 ± 0.02 s^-1, concentration(p-Nitrophenyl-beta-L-arabinopyranoside) 0.00102 to 0.0255 M
  - forward direction

Reaction: H2O + p-Nitrophenyl-beta-L-arabinopyranoside <-> beta-L-Arabinose + p-Nitrophenol (SABIO-RK)